DIOH-ISOVALERATE (cpd26869) in ModelSEED biochemistry

formula C5H9O4, charge -1, mass 134.0; SMILES CC(C)(O)C(O)C(=O)[O-]; InChIKey JTEYKUFKXGDTEU-UHFFFAOYSA-M

Synonyms: 2,3-dihydroxy-isovalerate; alpha,beta-dihydroxy-isovalerate

MetaCyc DIOH-ISOVALERATE

Formed in:
- NADPH + H+ + ALCTT <=> NADP + DIOH-ISOVALERATE (rxn30594)
Consumed in:
- NADP + DIOH-ISOVALERATE <=> NADPH + H+ + (S)-2-Acetolactate (rxn19027, EC 1.1.1.86)
- DIOH-ISOVALERATE => H2O + 3-Methyl-2-oxobutanoate (rxn19544, EC 4.2.1.9)